One subsystem of iWFL_1372, a genome-scale metabolic model of Escherichia coli W: 23 reactions and 24 genes.

1. 3-deoxy-D-arabino-heptulosonate 7-phosphate synthetase, EC 2.5.1.54
   D-Erythrose 4-phosphate + H2O + Phosphoenolpyruvate → 2-Dehydro-3-deoxy-D-arabino-heptonate 7-phosphate + Phosphate  (cytosol)
   Genes: aroF [ECW_m2829] or aroG [ECW_m0809] or aroH [ECW_m1873]

2. 3-dehydroquinate synthase, EC 4.2.3.4
   2-Dehydro-3-deoxy-D-arabino-heptonate 7-phosphate → 3-Dehydroquinate + Phosphate  (cytosol)
   Genes: aroB [ECW_m3644]

3. 3-dehydroquinate dehydratase, irreversible, EC 4.2.1.10
   3-Dehydroquinate → 3-Dehydroshikimate + H2O  (cytosol)
   Genes: aroD [ECW_m1862]

4. Shikimate dehydrogenase, EC 1.1.1.25, 1.1.1.282
   3-Dehydroshikimate + H+ + Nicotinamide adenine dinucleotide phosphate - reduced ⇌ Nicotinamide adenine dinucleotide phosphate + Shikimate  (cytosol)
   Genes: ydiB [ECW_m1861] or aroE [ECW_m3549]

5. Shikimate kinase, EC 2.7.1.71
   ATP + Shikimate → ADP + H+ + Shikimate 5-phosphate  (cytosol)
   Genes: aroK [ECW_m3645] or aroL [ECW_m0458]

6. 3-phosphoshikimate 1-carboxyvinyltransferase, EC 2.5.1.19
   Phosphoenolpyruvate + Shikimate 5-phosphate ⇌ 5-O-(1-Carboxyvinyl)-3-phosphoshikimate + Phosphate  (cytosol)
   Genes: aroA [ECW_m1018]

7. Chorismate synthase, EC 4.2.3.5
   5-O-(1-Carboxyvinyl)-3-phosphoshikimate → Chorismate + Phosphate  (cytosol)
   Genes: aroC [ECW_m2518]

8. Anthranilate synthase, EC 4.1.3.27
   Chorismate + L-Glutamine → Anthranilate + L-Glutamate + H+ + Pyruvate  (cytosol)
   Genes: trpD [ECW_m1355] and trpE [ECW_m1356]

9. Acetyl-CoA:anthranilate acetyltransferase
   Acetyl-CoA + Anthranilate → N-Acetylanthranilate + Coenzyme A  (cytosol)
   Genes: nhoA [ECW_m1591]

10. Anthranilate phosphoribosyltransferase, EC 2.4.2.18
   Anthranilate + 5-Phospho-alpha-D-ribose 1-diphosphate → Diphosphate + N-(5-Phospho-D-ribosyl)anthranilate  (cytosol)
   Genes: trpD [ECW_m1355]

11. Phosphoribosylanthranilate isomerase (irreversible), EC 5.3.1.24
   N-(5-Phospho-D-ribosyl)anthranilate → 1-(2-Carboxyphenylamino)-1-deoxy-D-ribulose 5-phosphate  (cytosol)
   Genes: trpC [ECW_m1354]

12. Indole-3-glycerol-phosphate synthase, EC 4.1.1.48
   1-(2-Carboxyphenylamino)-1-deoxy-D-ribulose 5-phosphate + H+ → C'-(3-Indolyl)-glycerol 3-phosphate + CO2 + H2O  (cytosol)
   Genes: trpC [ECW_m1354]

13. Tryptophan synthase (indoleglycerol phosphate), EC 4.2.1.20
   C'-(3-Indolyl)-glycerol 3-phosphate + L-Serine → Glyceraldehyde 3-phosphate + H2O + L-Tryptophan  (cytosol)
   Genes: trpA [ECW_m1352] and trpB [ECW_m1353]

14. Tryptophanase (L-tryptophan), EC 4.1.99.1
   H2O + L-Tryptophan ⇌ Indole + Ammonium + Pyruvate  (cytosol)
   Genes: tnaA [ECW_m4007]

15. Tryptophan synthase (indole), EC 4.2.1.122, 4.2.1.20
   Indole + L-Serine → H2O + L-Tryptophan  (cytosol)
   Genes: trpA [ECW_m1352] and trpB [ECW_m1353]

16. Tryptophan synthase (indoleglycerol phosphate), EC 4.1.2.8, 4.2.1.20
   C'-(3-Indolyl)-glycerol 3-phosphate → Glyceraldehyde 3-phosphate + Indole  (cytosol)
   Genes: trpA [ECW_m1352] and trpB [ECW_m1353]

17. Phenylalanine transaminase, EC 2.6.1.57, 2.6.1.5, 2.6.1.9, 2.6.1.1
   2-Oxoglutarate + L-Phenylalanine ⇌ L-Glutamate + Phenylpyruvate  (cytosol)
   Genes: tyrB [ECW_m4419] or aspC [ECW_m1038] or ilvE [ECW_m4069]

18. Tyrosine transaminase, EC 2.6.1.57, 2.6.1.5, 2.6.1.9, 2.6.1.1
   2-Oxoglutarate + L-Tyrosine ⇌ 3-(4-Hydroxyphenyl)pyruvate + L-Glutamate  (cytosol)
   Genes: tyrB [ECW_m4419] or aspC [ECW_m1038]

19. Chorismate mutase, EC 5.4.99.5
   Chorismate → Prephenate  (cytosol)
   Genes: pheA [ECW_m2827] or tyrA [ECW_m2828]

20. Prephenate dehydrogenase, EC 1.3.1.12
   Nicotinamide adenine dinucleotide + Prephenate → 3-(4-Hydroxyphenyl)pyruvate + CO2 + Nicotinamide adenine dinucleotide - reduced  (cytosol)
   Genes: tyrA [ECW_m2828]

21. Prephenate dehydratase, EC 4.2.1.91, 4.2.1.51
   H+ + Prephenate → CO2 + H2O + Phenylpyruvate  (cytosol)
   Genes: pheA [ECW_m2827]

22. Quinate dehydrogenase, EC 1.1.1.24, 1.1.1.282
   Nicotinamide adenine dinucleotide + Quinate ⇌ 3-Dehydroquinate + 2 H+ + Nicotinamide adenine dinucleotide - reduced  (cytosol)
   Genes: ydiB [ECW_m1861]

23. Phospho-L-tyrosine phosphatase (periplasmic)
   H2O + Phosphotyrosine → Phosphate + L-Tyrosine  (periplasm)
   Genes: aphA [ECW_m4420]

Subsystem: Tyrosine, Tryptophan, and Phenylalanine Metabolism